Organism: Homo sapiens

Receptors in cell-cell communication lists:
1. BMP15 (Bone morphogenetic protein 15): listed by OmniPath ligrecextra; inhibition
2. BMP2 (Bone morphogenetic protein 2): listed by OmniPath ligrecextra; inhibition
3. BMP4 (Bone morphogenetic protein 4): listed by OmniPath ligrecextra; inhibition
4. BMP5 (Bone morphogenetic protein 5): listed by OmniPath ligrecextra; inhibition
5. BMP6 (Bone morphogenetic protein 6): listed by OmniPath ligrecextra; inhibition
6. BMP7 (Bone morphogenetic protein 7): listed by OmniPath ligrecextra; inhibition
7. BMP8A (Bone morphogenetic protein 8A): listed by OmniPath ligrecextra; inhibition
8. BMP8B (Bone morphogenetic protein 8B): listed by OmniPath ligrecextra; inhibition
9. GDF5 (Growth/differentiation factor 5): listed by OmniPath ligrecextra; inhibition
10. GDF6 (Growth/differentiation factor 6): listed by OmniPath ligrecextra; inhibition
11. GDF7 (Growth/differentiation factor 7): listed by OmniPath ligrecextra; inhibition

Ligand: NBL1
Protein name: Neuroblastoma suppressor of tumorigenicity 1